# The Type III Secretion System Plant Host Cell Membrane Pore-forming HrpF (HrpF) Family (TC 1.C.65)

Transporter Classification Database family. Class 1: Channels/Pores; subclass 1.C: Pore-Forming Toxins (Proteins and Peptides).

HrpF of Xanthomonas campestris pv. vesicatoria is a component of the type III secretion system of this organism. It allows transfer of proteins from the bacterial cytoplasm directly into the cytoplasm of the host plant cell. HrpF is required for pathogenicity but is dispensable for type III secretion of effector proteins in vitro. Deletion analyses reveal that both the hydrophobic C-terminal region and the hydrophilic N-terminal region are essential for activity (Büttner et al., 2002). The N-terminal region of HrpF contains a signal for secretion. HrpF is a lipid-binding protein and forms pores in lipid bilayers. These observations lead to the suggestion that HrpF is the part of the bacterial translocon which mediates effector protein delivery across the host cell membrane (Büttner et al., 2002). HrpF is homologous to proteins from rhizobial species and Ralstonia solanacearum and shows short regions homologous to other proteins. It exhibits three striking C-terminal peaks of hydrophobicity at residues 500, 620 and 670 but is otherwise strongly hydrophilic throughout its 806 aa length. HrpF shows weak sequence similarity with HrpK of Pseudomonas syringae. The latter protein is similarly believed to be a type III translocator (Petnicki-Ocwieja et al., 2005).

The transport reaction presumably catalyzed by HrpF is:

proteins (bacterial cytoplasm) → proteins (plant cell cytoplasm).